Relations of Homo sapiens FOLR1 in Comparative Toxicogenomics Database, through Pathway Commons
Pathway Commons computed the links between genes from records about chemicals. Many just mean that two genes share a chemical or a treatment in the cited papers.

FOLR1 changes the state of ALB [PMID 17029005, 19732866]; CASP3 [PMID 19732866, 27113042, 28639913, 29250709]; CASP9 [PMID 19732866, 27113042]; FOLR2 [PMID 19732866, 21879757]; IGF1R [PMID 16728583, 19732866]; IL10 [PMID 19732866, 26974319]; IL1B [PMID 19732866, 26974319, 29685624, 30116142]; MAPK1 [PMID 29070520]; MAPK3 [PMID 29070520]; MMP2 [PMID 19732866, 21349824]; MMP3 [PMID 19732866, 21349824]; MMP9 [PMID 19732866, 21349824]; MTR [PMID 17473184, 17477549]; PARP1 [PMID 16728583, 19732866]; PTK2 [PMID 19732866, 23219837, 25841994, 31447676]; RELA [PMID 19732866, 26056802]; SP1 [PMID 16728583, 19732866]; SRC [PMID 26056802]; STAT3 [PMID 25841994]; TNF [PMID 19732866, 26974319, 29685624, 30116142]; TP53 [PMID 19732866, 26056802].
FOLR1 controls expression of CADM1 [PMID 29070520]; CDKN1A [PMID 26056802]; CDKN1B [PMID 26056802]; TP53 [PMID 26056802].
FOLR1 controls production of folic acid [PMID 19732866].
FOLR1 has its expression controlled by NOG [PMID 27188386]; TGFB1 [PMID 30165855]; TP73.
FOLR1 has its state changed by DHFR [PMID 21310277, 21879757]; MTHFR [PMID 16621645, 16690736, 17115185, 21869730, 21879757]; SLC19A1 [PMID 16750224, 16900951, 17325736, 21879757].
FOLR1 is affected by 1,1,1-Trichloro-2-(o-chlorophenyl)-2-(p-chlorophenyl)ethane [PMID 19371625]; 14-Deoxy-11,12-didehydroandrographolide [PMID 22101062]; 17beta-estradiol [PMID 18692832, 19619570, 20660070, 30165855]; 2,3,7,8-tetrachlorodibenzodioxine [PMID 19619570, 33956508]; 5-fluorouracil [PMID 16510598]; CGP 52608 [PMID 28238834]; Copper [PMID 31162603]; Glucose [PMID 19616087]; N-methyl-N'-nitro-N-nitrosoguanidine [PMID 29644877]; Nicotine [PMID 19616087]; aristolochic acid A [PMID 33212167]; atrazine [PMID 22378314]; belinostat [PMID 27188386]; benzo[a]pyrene [PMID 27901495]; biochanin A [PMID 12111696]; bis(2-chloroethyl) sulfide [PMID 25102026]; bisphenol A [PMID 19371625, 30245210, 31715268, 32145629]; bisphenol F [PMID 33476716]; bortezomib [PMID 20977926]; chelator [PMID 31162603]; cyclosporin A [PMID 20106945, 27989131]; diallyl trisulfide [PMID 11925593]; diethylstilbestrol [PMID 19371625]; dorsomorphin [PMID 27188386]; doxorubicin [PMID 16404146].
FOLR1 is affected by ethanol [PMID 17531458, 19616087]; folic acid [PMID 17311948, 17616776, 20465997, 21879757, 29644877]; gallic acid [PMID 34408198]; genistein [PMID 19371625]; glycidyl methacrylate [PMID 36641056]; hydrogen peroxide [PMID 18951874, 20044591]; methylmercury chloride [PMID 28001369]; nickel atom [PMID 24768652, 25583101]; paracetamol [PMID 29067470, 33387578]; pentanal [PMID 26079696]; perfluorooctanoic acid [PMID 32790152]; progesterone [PMID 18692832, 20660070]; silicon dioxide [PMID 25895662]; sirolimus [PMID 21245298]; sodium arsenite [PMID 30664189]; sulforaphane [PMID 31838189]; tert-butyl hydroperoxide [PMID 22956110]; theophylline [PMID 18951874]; valproic acid [PMID 9188671, 19136453, 20546886, 21427059, 23179753, 25064622 and 6 more]; zearalenone [PMID 19371625]; zoledronic acid [PMID 24714768].
FOLR1 is in a complex with RORA.